Candidate Homo sapiens genes, from OCR of the figure and alias matching: PIK3R1, MAGI2, PIK3CA, PIK3R3, PTEN, INPP4B, AKT1

Caption: Somatic alterations in the PI3K pathway in prostate cancer. Selected genes in the PI3K pathway are depicted, alongside the mechanisms by which they are altered in prostate cancer. Putative proto-oncogenes are boxed in red and tumor-suppressor genes in blue. PI3K signaling is frequently activated by deletion of PTEN. PHLPP1 encodes a phosphatase that dephosphorylates activated Akt, and is frequently co-deleted with PTEN in metastatic tumors (). Genomic rearrangements disrupt MAGI2, which encodes a scaffolding protein that stabilizes PTEN (; ). Recurrent deletions inactivate the FOXO1A gene, which encodes a transcription factor substrate of Akt that mediates PI3K signaling. Although rare, oncogenic mutations in the receptor tyrosine kinase EGFR or AKT1 may activate the pathway upstream or downstream of PI3K (; ). The expression of most pathway members is dysregulated at the transcript level as well.
Paper: The genomic landscape of prostate cancer. Sylvan C. Baca, et al. Front Endocrinol (Lausanne). 2012;3:69. PMC3355898, F2
Pathway figure: Somatic alterations in the PI3K pathway in prostate cancer
